nitric oxide signaling pathway
Signed pathway graph from BioCarta. Organism: Homo sapiens.

- L-citrulline activates or gives rise to (+) NO; L-arginine
- Calcineurin activates or gives rise to (+) NOS1
- PKA activates or gives rise to (+) NOS1
- PKC activates or gives rise to (+) NOS1
- NOS1 is released or formed from PSD95/NOS I
- NOS1 activates or gives rise to (+) L-arginine
- glutamate/NMDAR1/NMDAR2 activates or gives rise to (+) Ca2+
- CaM is released or formed from Ca2+
- CaM/Ca ++ is a complex of Ca2+
- DLG4 is released or formed from CaM/Ca ++, PSD95/NOS I

Genes (4): CALM3, DLG4, NOS1, PRRT2